cep41 (ZFIN:ZDB-GENE-040704-35)
Organism: Danio rerio
Type: Gene Ontology causal activity model

Annotated activities:
- cep41 acts causally upstream of or within neural crest cell migration [mutant phenotype: PMID 30664616]
- cep41 acts causally upstream of or within axoneme assembly [mutant phenotype: PMID 22246503]
- cep41 has tubulin-glutamic acid ligase activity [mutant phenotype: PMID 22246503]